heme biosynthesis from uroporphyrinogen-III I

Organism: Homo sapiens
Source: HumanCyc (Pathway Commons 12) HEME-BIOSYNTHESIS-II

General Background Heme (protoheme, heme b) is an iron-containing prosthetic group found in many essential proteins including cytochromes and heme-containing globins. In addition to its role in oxidative metabolism, heme also functions as a regulatory molecule in transcription, translation, protein targeting, protein stability, and cellular differentiation. Heme is a porphyrin member of the cyclic tetrapyrroles. Even though it is biosynthesized as protoheme IX, different derivatives of protoheme can be formed that differ in modifications to the porphyrin ring, including how it is bound to the protein, such as heme_o, heme_a, heme_c, and heme_d. This pathway describes the aerobic route for protoheme IX biosynthesis. This pathway involves the enzyme coprogenoxi-monomer, which requires moelecular oxygen for the conversion of coproporphyrinogen III to protoporphyrinogen IX.

Steps in order:

Reaction 1: uroporphyrinogen-III + 4 H+ → 4 CO2 + coproporphyrinogen III
Reaction: uroporphyrinogen-III + 4 H+ -> coproporphyrinogen III + 4 CO2
Location: cytosol
Catalyst: UPD (UROD) (EC 4.1.1.37)
Followed by: step 2

Reaction 2: coproporphyrinogen III + oxygen + 2 H+ → protoporphyrinogen IX + 2 CO2 + 2 H2O
Reaction: coproporphyrinogen III + O2 + 2 H+ -> protoporphyrinogen IX + 2 H2O + 2 CO2
Location: cytosol
Catalyst: COX (CPOX) [mitochondrion] (EC 1.3.3.3)
Followed by: step 3

Reaction 3: protoporphyrinogen IX + 3 oxygen → protoporphyrin IX + 3 hydrogen peroxide
Reaction: protoporphyrinogen IX + 3 O2 -> 3 hydrogen peroxide + protoporphyrin IX
Location: cytosol
Catalyst: PPO with cofactor FAD; inhibited by acifluorfen | PPO (PPOX) [mitochondrion] (EC 1.3.3.4)
Where:
  PPO = complex of 2 PPO (PPOX)
Evidence (PubMed): 8771201
Followed by: step 4

Reaction 4: protoporphyrin IX + Fe2+ → protoheme IX + 2 H+
Reaction: protoporphyrin IX + Fe2+ -> protoheme IX + 2 H+
Location: cytosol
Catalyst: Ferrochelatase, mitochondrial (FECH) [mitochondrion] (EC 4.99.1.1)

Participating genes (4): CPOX, FECH, PPOX, UROD